MNXR96797: Chloride (Cl-1) transport via diffusion (extracellular to periplasm)

Reaction: chloride (MNXM735978) [side 1] = chloride (MNXM735978) [side 2]
Mass and charge balanced. Transport between compartments.
Compounds:
- chloride (MNXM735978; chebi:17996), Cl, charge -1, SMILES [Cl-]
EC numbers: 2.A.1.14.6

The same reaction in each source database:
- BiGG CLtex (Chloride (Cl-1) transport via diffusion (extracellular to periplasm)): Chloride [periplasm] = Chloride [extracellular]
- BiGG CLtipp (Chloride ion transport in via diffusion (periplasm)): Chloride [cytosol] = Chloride [periplasm]
- BiGG Clt (Major Facilitator(MFS)): Chloride [cytosol] = Chloride [extracellular]
- BiGG EX_cl_e (Chloride exchange): Chloride [model boundary] = Chloride [extracellular]
- Rhea 29823: chloride(in) = chloride(out)
- ModelSEED rxn08234 (chloride (Cl-1) transport via diffusion (extracellular to periplasm); CLtex; TRANS-RXN-139.ce; TRANS-RXN-139.cp; chloride (Cl-1) transport via diffusion; chlorideion transport out via diffusion): Cl- [inside] = Cl- [outside]
- ModelSEED rxn10473 (TRANS-RXN-139.ce; TRANS-RXN-139.cp; chloride (Cl-1) transport via diffusion; chlorideion transport out via diffusion): Cl- [outside] = Cl- [inside]
- ModelSEED rxn29055 (TRANS-RXN-139.cp; TRANS-RXN-139.ce; chloride (Cl-1) transport via diffusion; chlorideion transport out via diffusion): Cl- [outside] = Cl- [inside]
- ModelSEED rxn38728 (TRANS-RXNBWI-115401.cm.maizeexp.CL-_CL-; TRANS-RXN-139.ce; TRANS-RXN-139.cp; chloride (Cl-1) transport via diffusion; chlorideion transport out via diffusion): Cl- [inside] = Cl- [outside]
- VMH CLCFTRte: Chloride [cytosol] => Chloride [extracellular]
- VMH CLCFTRtm: Chloride [cytosol] => Chloride [mitochondrion]
- VMH CLtex: Chloride [extracellular] => Chloride [periplasm]
- VMH r2137: Chloride [extracellular] => Chloride [cytosol]
- VMH r2137pp: Chloride [periplasm] => Chloride [cytosol]
